Lipa (MGI:MGI:96789)
GO-CAM causal activity model. Organism: Mus musculus.

Annotated activities:
- Lipa acts causally upstream of or within homeostasis of number of cells within a tissue (occurs in respiratory bronchiole; acts on population of macrophage) [mutant phenotype: PMID 14644759]
- Lipa acts causally upstream of or within tissue remodeling [mutant phenotype: PMID 14644759]
- Lipa acts causally upstream of or within inflammatory response [mutant phenotype: PMID 14644759]
- Lipa acts causally upstream of or within cell morphogenesis (occurs in respiratory bronchiole) [mutant phenotype: PMID 14644759]
- Lipa acts causally upstream of or within lung development (results in development of lung) [mutant phenotype: PMID 14644759]
- Lipa acts causally upstream of or within cytokine production [mutant phenotype: PMID 14644759]
- Lipa acts causally upstream of or within cell population proliferation (occurs in lung alveolus; acts on population of epithelial cell) [mutant phenotype: PMID 14644759]